Organisms with evidence: Nicotiana attenuata
Source: MetaCyc

Reactions in order:
1. a jasmonate + L-leucine + ATP => a jasmonoyl-L-leucine + AMP + diphosphate + H+ (EC 6.3.2.52)
   enzyme: jasmonoyl-leucine synthetase [Nicotiana attenuata], encoded by JAR6 (A4A49_19048), JAR4
   enzyme: jasmonoyl-leucine synthetase, gene not recorded (protein jasmonoyl-amino acid synthetase)
2. a jasmonate + L-valine + ATP => a jasmonoyl-L-valine + AMP + diphosphate + H+ (EC 6.3.2.52)
   enzyme: jasmonoyl-valine synthetase, gene not recorded (protein jasmonoyl-amino acid synthetase)
   enzyme: jasmonoyl-valine synthetase [Nicotiana attenuata], encoded by JAR6 (A4A49_19048), JAR4
3. a jasmonate + L-isoleucine + ATP => a jasmonoyl-L-isoleucine + AMP + diphosphate + H+ (EC 6.3.2.52)
   enzyme: jasmonoyl-isoleucine synthetase, gene not recorded (protein jasmonoyl-amino acid synthetase)
   enzyme: jasmonyl-isoleucine synthetase, gene not recorded (protein jasmonoyl-amino acid synthetase)
   enzyme: jasmonoyl-isoleucine synthetase [Nicotiana attenuata], encoded by JAR6 (A4A49_19048)
   enzyme: jasmonyl-isoleucine synthetase [Nicotiana attenuata], encoded by JAR4
   enzyme: jasmonyl-isoleucine synthetase [Arabidopsis thaliana], encoded by JAR1; located in cytoplasm, vacuole
   follows step 1
4. a jasmonate + L-glutamine + ATP => a jasmonoyl-glutamine + AMP + diphosphate + H+ (EC 6.3.2.52)
   no enzyme is linked to this step in the database
   follows step 1, 2

Genes (3): JAR6, JAR4, JAR1

The pathway described above is: jasmonoyl-amino acid conjugates biosynthesis II

Identifier: PWY-6233
Synonyms: jasmonate-amino acid conjugates biosynthesis; JA-amino acid conjugates biosynthesis; jasmonic acid-amino acid conjugates biosynthesis; jasmonoyl-amino acid biosynthesis; jasmonyl-amino acid conjugates biosynthesis
Pathway class: Jasmonate Biosynthesis
Part of: superpathway of jasmonoyl-amino acid conjugates biosynthesis
Linked pathways: a jasmonate -> jasmonic acid biosynthesis; (-)-jasmonate -> jasmonic acid biosynthesis
Expected taxonomic range: Viridiplantae
References: PMID 19025383, 10072397, 19349968, 17291501, 9141491, 17085687, 18458331, 9315685, 8074303, 9733548, 7792259, 15258265, 18247047, 18812165, 9013895, 17637677, 17273867, 18065562, 17513307

Summary:
Jasmonates an important class of compounds related to jasmonic acid, are found throughout the plant kingdom as well as in fungi [PMID 17513307]. These compounds may participate in a number of biological processes including resistance to herbivores and some pathogens, protection against ozone, senescence, and reproductive development (reviewed in [PMID 19025383, 17513307]).

Many different jasmonate precursors and jasmonate derivatives have biological activity, including jasmonyl (JA)-amino acid conjugates. Different species may have a different array of JA-amino acid conjugates, and the biological activity of each compound may differ between species. For example, jasmonyl-isoleucine (JA-Ile) has been shown to have biological activity in a number of different plants, including Arabidopsis thaliana [PMID 15258265, 18247047], Nicotiana attenuata[PMID 17273867, 17085687], Achyranthes bidentata [PMID 18812165], barley [PMID 9315685], tomato [PMID 18458331], rice [PMID 9013895] and others. In Arabidopsis thaliana, JA-Ile promotes the interaction between COI1 (an F-box) protein and the JAZ1 repressor protein. In this manner, JA-Ile is believed to help destabilize the JAZ1 repressor and thereby promote JA-responsive transcription [PMID 17637677]. COI1 and JAZ homologs have been found in other plants, such as tomato, where they also bind in a JA-Ile-dependent manner, [PMID 18458331], indicating that JA-Ile might have a similar function in other plant species. Additional studies in Arabidopsis thaliana suggest that the specific isomeric forms of the same jasmonate can have very different biological effects [PMID 19349968].

Interestingly, in Polygonum longisetum, a weed commonly found in Japan, a treatment of 100 uM JA-Ile fails to stimulate the normal JA-responsive emissions of volatile sesquiterpenes [Tamogami07] indicating that even JA-Ile may not be similarly effective in all plants. Other differences in biological activity have been observed across species for many other conjugates including JA-ACC, JA-leucine, and JA-valine.

In N.attenuata, jasmonate signaling is an important part of the response to herbivory [PMID 17513307]. The level of JA as well as JA-Ile, JA-Leu, JA-Val, and JA-Gln all rise in response to wounding and treatment with oral secretions from the herbivorous tobacco hornworm Manduca sexta. On the other hand, JA-Trp, JA-Met, and JA-ACC have not been detected in this species [PMID 17513307]. JA-Ile is involved in herbivore resistance [PMID 17085687], but JA-Val and JA-Leu do not appear to stimulate herbivore defense responses [PMID 18065562]. It is unclear whether these are storage forms of JA or catabolic intermediates. Another important phytohormone, indole-3-acetic acid (IAA), can be conjugated with several amino acids, as shown in the indole-3-acetyl-amide conjugate biosynthesis pathway for Arabidopsis thaliana. Some of these compounds, such as IAA-aspartate are targeted for further breakdown ( [PMID 9733548], (see indole-3-acetate degradation IV), while others, such as, IAA-alanine may serve as storage forms. A family of amido hydrolases can release free, active IAA from some of these "storage" IAA conjugates [PMID 7792259, 10072397]. But, to date, no JA-amido hydrolases (that can release free JA from the amino acid conjugates) have been identified in plants. However, this enzymatic activity has been detected in the fungus, Botryodiplodia theobromae [PMID 9141491]. Further work will be required to determine the metabolic and functional fate of the "inactive" JA-amino acid conjugates identified in N. attenuata.

Reduced levels of JAR4 and JAR6 transcripts lead to lower levels of JA-Ile, JA-Leu, and JA-Val, suggesting that the in vivo synthesis of these compounds requires these enzymes. JA-Gln levels are not affected in these mutants, indicating that at least one other enzyme capable of generating jasmonyl-amino acid conjugates exists in this species [PMID 17273867, 17085687].
